pantothenic acid (Homo sapiens): relations recorded in Recon X
These relations were computed from reaction records, so a cited paper may support only one of the underlying steps.

pantothenic acid is produced from pantetheine [PMID 10567687, 11491533].
pantothenic acid is used to produce (R)-4'-phosphonatopantothenate(3-) [PMID 11479594, 11923312, 12554685].